Regulon: YrkD regulon
Species: Geobacillus kaustophilus HTA426
Database: RegPrecise 3
Biological process: Multidrug resistance
Regulator family: CsoR
Regulator locus tag: GK2071
Regulog: YrkD - Bacillales
Regulator type: Transcription factor
Regulation mode: repressor
Size: 18 genes in 7 operons
Method: comparative genomics reconstruction; positions are relative to the first gene's start codon

Regulated operons:
Operon GK2072-yrkD
  Site: ATACTATTAGGGGTAT at -56 (score 5.1)
  GK2072: Rhodanese-like domain protein
  yrkD (GK2071): Transcriptional regulator, RcnR family
Operon GK2091
  Site: ATACATATAGGGGTAT at -98 (score 5.5)
  GK2091: CoA-disulfide reductase (EC 1.8.1.14) / Rhodanese domain protein
Operon hmt2-GK2089-GK2088-GK2087-yvqC
  Site: AATCCCCTATGGGTAT at -91 (score 4.5)
  hmt2 (GK2090): Sulfide-quinone reductase
  GK2089: Hypothetical protein
  GK2088: Rhodanese-like domain protein / Zn-dependent hydroxyacylglutathione hydrolase
  GK2087: Two component sensor histidine kinase
  yvqC (GK2086): Two component transcriptional regulator, LuxR family
Operon yrkE-GK2068-GK2067-yrkF
  Site: ATACCCATATATGTAT at -69 (score 5.5)
  yrkE (GK2069): Putative sulfur reduction protein
  GK2068: Rhodanese-like domain protein
  GK2067: Rhodanese-like domain protein
  yrkF (GK2066): Rhodanese-like domain protein
Operon GK2076-grx-yrkH
  Sites: ATACATATACACGTAT at -103 (score 4.9); ATACACGTATATGTAT at -97 (score 5.2)
  GK2076: NADH dehydrogenase (EC 1.6.99.3)
  grx (GK2075): Predicted glutaredoxin
  yrkH (GK2074): Zn-dependent hydroxyacylglutathione hydrolase / Rhodanese-like domain protein
Operon yrkI
  Site: ATACCCATAGGGGTAA at -52 (score 5.6)
  yrkI (GK2070): Rhodanese-like domain protein
Operon yrkH-yrkJ
  Site: ATACATTAGGGGGTAT at -22 (score 4.6)
  yrkH (GK2065): Zn-dependent hydroxyacylglutathione hydrolase / Rhodanese-like domain protein
  yrkJ (GK2064): Predicted permease
